# DNAJC3
Type: protein
Organism: Homo sapiens
Identifier: Q13217
Protein name: DnaJ homolog subfamily C member 3

Targets:
1. DNAJC3 down-regulates the activity of EIF2AK2 by binding. PMID 25329545
2. DNAJC3 down-regulates the activity of EIF2AK3 by binding. PMID 25329545
3. DNAJC3 down-regulates the activity of EIF2AK4 by binding. PMID 25329545